In the osteocyte, Beta-catenin is essential for 1)
The Role of the Wnt/β-catenin Signaling Pathway in Formation and Maintenance of Bone and Teeth. Peipei Duan, et al. Int J Biochem Cell Biol. ;77(Pt A):23-29. PMC4958569, Figure 1

In the osteocyte, β-catenin is essential for 1). Maintenance of osteocyte viability and protection from apoptotic factors such as glucocorticoids through PGE2 (); 2). Communication between osteocytes potentially through the regulation of Connexin 43 (Xia et al, 2009); 3). Bone integrity as loss of β-catenin in osteocytes leads to elevated bone resorption through the increase of RankL/OPG ratios (); 4). Response to anabolic loading through the upregulation of Wnts (); 5). Response to unloading leads to an increase in inhibitors of the wnt/β -catenin pathway such as sclerostin () and 6). Gender effects are observed in response to unloading and potentially environmental stress (Maurel and Duan et al; 2016). The target gene involved in sensing environment stress is still unclear. It will be important to determine if β-catenin also plays a role in these functions in other cells embedded in a mineralized matrix such as cementocytes.

Candidate Homo sapiens genes, from OCR of the figure and alias matching: WNT6, WNT3, WNT5A, WNT1, CTNNB1, WNT2, TNFSF11, TNFRSF11B, WNT7A, WNT7B, WNT9A, WNT16, WNT3A, WNT10B, WNT4, WNT9B, WNT8A, SOST, WNT11, WNT8B, WNT2B, WNT10A, WNT5B
